A pathway in Mus musculus.

Interactions (the order is not curated; it follows the arrows of the diagram):
1. PIP2 leads to PIP3
2. PIP3 leads to PDK1 (Pdpk1)
3. PDK1 (Pdpk1) leads to Akt1/PKB
4. PDK1 (Pdpk1) leads to PKC (Dgkz)
5. (Socs3, Socs2, Socs1) inhibits (Stat3, Jak2)
6. (Stat3, Jak2) leads to Stat3
7. Jak2 leads to Jak2
8. (P85 (Pik3r3), P110 (Pik3cg)) leads to P110 (Pik3cg)

Also drawn, without a connecting line: Insulin (Ins1); Leptin; Insr; Lepr; Irs1; Irs2; Irs3; Irs4; P110 (Pik3cg); P85 (Pik3r3)

Genes and proteins (18): Jak2, Pdpk1, Lepr, Socs3, Stat3, Pik3r3, Akt1, Socs2, Pik3cg, Insr, Socs1, Ins1, Dgkz, Lep, Irs1, Irs2, Irs3, Irs4

Metabolites: PIP2 (CHEBI:18348), PIP3 (CHEBI:16618)

This is the pathway: Leptin-insulin signaling overlap
Organism: Mus musculus. WikiPathways WP578.
Classified as: leptin system pathway; insulin signaling pathway

Overlap of cellular insulin and leptin signaling pathways, showing a common role for IRS.

Diagram labels: IRS; PI3K
References:
- Banks AS et al. (2000) Activation of downstream signals by the long form of the leptin receptor. J Biol Chem. PMID 10799542
- Numan S et al. (1999) Discrete expression of insulin receptor substrate-4 mRNA in adult rat brain. Brain Res Mol Brain Res. PMID 10521603